A compound

Properties
- Formula: C6H13O8P
- Exact mass: 244.0348
- Mol weight: 244.14

Reactions
- this compound <=> Glycerone phosphate + (S)-Lactaldehyde (R02263, EC 4.1.2.19)
- ATP + L-Rhamnulose <=> ADP + this compound (R03014, EC 2.7.1.5)

Pathways
- Fructose and mannose metabolism (map00051)
- Metabolic pathways (map01100)
- Microbial metabolism in diverse environments (map01120)

The compound described above: L-Rhamnulose 1-phosphate
KEGG compound C01131

Cross-references
- CAS: 444-09-7
- PubChem: 4362
- ChEBI: 17892
- KNApSAcK: C00019653
- NIKKAJI: J2.731.617D
